Galactose metabolism in Thermotoga petrophila (strain ATCC BAA-488 / DSM 13995 / JCM 10881 / RKU-1)

Class: Carbohydrate metabolism

Member: Galactokinase, gene galK (Tpet_1562), UniProt A5IMZ6, EC 2.7.1.6
  alpha-D-galactose + ATP = alpha-D-galactose 1-phosphate + ADP + H(+) [RHEA:13553]
  Location: Cytoplasm
  Function: Catalyzes the transfer of the gamma-phosphate of ATP to D-galactose to form alpha-D-galactose-1-phosphate (Gal-1-P).
  Evidence for the pathway: by sequence model
